Cav-1 and endothelial cells
The role of caveolin-1 in atherosclerosis and its molecular mechanism. Xuan Liu, et al. Lipids Health Dis. 2026;25(NA). PMC13270687, F2

Cav-1 and endothelial cells. ① Cav-1 mediates LDL transendothelial transport, promoting lipid deposition. ② Inflammatory cytokines (e.g., IL-1β) upregulate the expression of Cav-1 and Cavin-1 by activating the NF-κB pathway, promoting caveolae formation and maturation, thereby enhancing LDL transcytosis across the endothelium and leading to subendothelial lipid deposition. ③ Dynamic Interplay Between Cav-1 and eNOS: Under physiological conditions, Cav-1 compartmentalizes and stabilizes eNOS within caveolae, regulating NO homeostasis. Under pathological stimuli, dysregulated eNOS activity can induce post-translational modifications and degradation of Cav-1, disrupting caveolae structure and endothelial barrier function, thereby exacerbating oxidative stress and inflammation. ④ Cav-1 Modulates FFA/CD36 Signaling and the Endothelial Barrier: Free fatty acids activate Src kinase via CD36, leading to phosphorylation of Cav-1 and destabilization of caveolae. Concurrently, CD36 cooperates with Cav-1 to activate nSMase2, increasing ceramide production and altering exosome secretion, which compromises endothelial barrier integrity and promotes lipid retention and inflammation

Automatic matches of the figure's words to Homo sapiens gene names (unchecked): CAV1, NLRP3, CD36
